Tay-Sachs Disease
Source: PathBank, through Pathway Commons. Organism: Homo sapiens.
The pairs below are inferred automatically from reactions and complexes. Any citations are for those, not for the pair itself.

Binary relations derived from the pathway's reactions:
AMDHD2 catalyses a step that precedes the step catalysed by GNPDA1 [PMID 9438414, 9714720, 12616532, 12965206, 21073341, 22692205]; GNPNAT1 [PMID 18675810, 21073341, 22692205].
CHIT1 catalyses a step that precedes the step catalysed by HEXA.
GFPT1 catalyses a step that precedes the step catalysed by GNPDA1 [PMID 1460020, 9438414, 9714720, 10198162, 11842094, 12616532 and 2 more]; GNPNAT1 [PMID 1460020, 10198162, 11842094, 18675810, 21310273].
GNE catalyses a step that precedes the step catalysed by NANS [PMID 7252518, 10330343, 10334995, 10431835, 10749855, 11308027 and 6 more]; RENBP [PMID 10330343, 10431835, 12499362].
GNPDA1 catalyses a step that precedes the step catalysed by GFPT1 [PMID 1460020, 9438414, 9714720, 10198162, 11842094, 12616532 and 2 more].
GNPNAT1 catalyses a step that precedes the step catalysed by AMDHD2, NAGK; PGM3 [PMID 11004509, 12174217, 18675810].
NAGK catalyses a step that precedes the step catalysed by AMDHD2 [PMID 10824116]; PGM3 [PMID 10824116, 11004509]; RENBP.
NANP catalyses a step that precedes the step catalysed by NPL.
NANS catalyses a step that precedes the step catalysed by NANP [PMID 10749855, 16237198]; NPL.
NPL catalyses a step that precedes the step catalysed by GNE, RENBP.
PGM3 catalyses a step that precedes the step catalysed by AMDHD2 [PMID 11004509]; NAGK; UAP1 [PMID 8025165, 9603950, 11004509, 11707391, 12174217].
RENBP catalyses a step that precedes the step catalysed by GNE [PMID 10330343, 10431835, 11308027, 12499362]; NAGK [PMID 9990133, 10330343, 10431835, 10824116, 11308027, 11726282 and 3 more]; NANS.
UAP1 catalyses a step that precedes the step catalysed by GNE [PMID 7252518, 8025165, 9603950, 10330343, 10334995, 10431835 and 7 more].
Chitobiose is consumed under control of HEXA.
acetyl-CoA is consumed under control of GNPNAT1.
Each of ATP, beta-D-fructofuranose, 2-amino-2-deoxy-D-glucopyranose is consumed under control of HK1.
UTP is consumed under control of UAP1.
N-acetyl-D-glucosamine 6-phosphate is consumed under control of AMDHD2, NAGK, PGM3.
alpha-D-glucosamine 6-phosphate is consumed under control of GNPDA1 [PMID 9438414, 12616532, 12965206]; GNPNAT1 [PMID 18675810].
keto-D-fructose 6-phosphate is consumed under control of GFPT1.
UDP-N-acetyl-alpha-D-glucosamine is consumed under control of GNE.
Each of CMP-N-acetyl-beta-neuraminic acid, CTP is consumed under control of CMAS.
chitin is consumed under control of CHIT1 [PMID 11085997].
L-glutamine is consumed under control of GFPT1 [PMID 1460020, 10198162, 11842094].
N-acetylneuraminic acid 9-phosphate is consumed under control of NANP [PMID 16237198]; NANS.
Each of phosphoenolpyruvic acid, N-acetyl-alpha-D-mannosamine 6-phosphate is consumed under control of NANS.
N-acetyl-beta-neuraminic acid is consumed under control of CMAS, NPL.
N-acetyl-D-glucosamine is consumed under control of NAGK, RENBP.
N-acetyl-beta-D-mannosamine is consumed under control of GNE, NANS, RENBP.
2-acetamido-2-deoxy-D-glucopyranose 1-phosphate is consumed under control of PGM3 [PMID 11004509]; UAP1 [PMID 9603950].
Chitobiose is used to produce N-acetyl-D-glucosamine.
acetyl-CoA is used to produce Coenzyme A, N-acetyl-D-glucosamine 6-phosphate.
Each of ATP, beta-D-fructofuranose is used to produce ADP, keto-D-fructose 6-phosphate.
UTP is used to produce UDP-N-acetyl-alpha-D-glucosamine.
N-acetyl-D-glucosamine 6-phosphate is used to produce 2-acetamido-2-deoxy-D-glucopyranose 1-phosphate, ATP, N-acetyl-D-glucosamine, acetic acid, alpha-D-glucosamine 6-phosphate.
alpha-D-glucosamine 6-phosphate is used to produce Coenzyme A, N-acetyl-D-glucosamine 6-phosphate, ammonia, keto-D-fructose 6-phosphate.
Each of keto-D-fructose 6-phosphate, L-glutamine is used to produce L-glutamic acid, alpha-D-glucosamine 6-phosphate.
UDP-N-acetyl-alpha-D-glucosamine is used to produce N-acetyl-beta-D-mannosamine, UDP.
CMP-N-acetyl-beta-neuraminic acid is used to produce CTP, N-acetyl-beta-neuraminic acid.
chitin is used to produce Chitobiose, N-acetyl-D-glucosamine.
CTP is used to produce CMP-N-acetyl-beta-neuraminic acid.
N-acetylneuraminic acid 9-phosphate is used to produce N-acetyl-alpha-D-mannosamine 6-phosphate, N-acetyl-beta-neuraminic acid, phosphoenolpyruvic acid.
phosphoenolpyruvic acid is used to produce N-acetyl-beta-neuraminic acid, N-acetylneuraminic acid 9-phosphate.
N-acetyl-beta-neuraminic acid is used to produce CMP-N-acetyl-beta-neuraminic acid, N-acetyl-beta-D-mannosamine, pyruvic acid.
2-amino-2-deoxy-D-glucopyranose is used to produce alpha-D-glucosamine 6-phosphate.
N-acetyl-D-glucosamine is used to produce N-acetyl-D-glucosamine 6-phosphate, N-acetyl-beta-D-mannosamine.
N-acetyl-alpha-D-mannosamine 6-phosphate is used to produce N-acetylneuraminic acid 9-phosphate.
N-acetyl-beta-D-mannosamine is used to produce N-acetyl-D-glucosamine, N-acetyl-alpha-D-mannosamine 6-phosphate, N-acetyl-beta-neuraminic acid.
2-acetamido-2-deoxy-D-glucopyranose 1-phosphate is used to produce N-acetyl-D-glucosamine 6-phosphate, UDP-N-acetyl-alpha-D-glucosamine.
AMDHD2 controls production of acetic acid; alpha-D-glucosamine 6-phosphate [PMID 21073341, 22692205].
CHIT1 controls production of Chitobiose, N-acetyl-D-glucosamine.
CMAS controls production of CMP-N-acetyl-beta-neuraminic acid [PMID 27380425]; CTP, N-acetyl-beta-neuraminic acid.
GFPT1 controls production of alpha-D-glucosamine 6-phosphate [PMID 1460020, 10198162, 21310273]; L-glutamic acid.
GNE controls production of N-acetyl-alpha-D-mannosamine 6-phosphate, N-acetyl-beta-D-mannosamine, UDP.
GNPDA1 controls production of ammonia, keto-D-fructose 6-phosphate.
GNPNAT1 controls production of Coenzyme A, N-acetyl-D-glucosamine 6-phosphate.
HEXA controls production of N-acetyl-D-glucosamine.
HK1 controls production of ADP, alpha-D-glucosamine 6-phosphate, keto-D-fructose 6-phosphate.
NAGK controls production of N-acetyl-D-glucosamine, N-acetyl-D-glucosamine 6-phosphate.
NANP controls production of N-acetyl-beta-neuraminic acid.
NANS controls production of N-acetylneuraminic acid 9-phosphate [PMID 10749855]; N-acetyl-alpha-D-mannosamine 6-phosphate, N-acetyl-beta-neuraminic acid, phosphoenolpyruvic acid.
NPL controls production of N-acetyl-beta-D-mannosamine, pyruvic acid.
PGM3 controls production of N-acetyl-D-glucosamine 6-phosphate; 2-acetamido-2-deoxy-D-glucopyranose 1-phosphate [PMID 11004509].
RENBP controls production of N-acetyl-D-glucosamine, N-acetyl-beta-D-mannosamine.
UAP1 controls production of UDP-N-acetyl-alpha-D-glucosamine.
acetyl-CoA reacts with alpha-D-glucosamine 6-phosphate.
ATP reacts with beta-D-fructofuranose.
UTP reacts with 2-acetamido-2-deoxy-D-glucopyranose 1-phosphate.
N-acetyl-D-glucosamine 6-phosphate reacts with ADP.
keto-D-fructose 6-phosphate reacts with L-glutamine.
CMP-N-acetyl-beta-neuraminic acid reacts with diphosphate(4-).
CTP reacts with N-acetyl-beta-neuraminic acid.
phosphate(3-) reacts with N-acetylneuraminic acid 9-phosphate.
phosphoenolpyruvic acid reacts with N-acetyl-alpha-D-mannosamine 6-phosphate, N-acetyl-beta-D-mannosamine.
SLC17A5 controls transport of the chemical N-acetyl-beta-neuraminic acid.

Genes (17): AMDHD2, CHIT1, CMAS, GFPT1, GNE, GNPDA1, GNPNAT1, HEXA, HK1, NAGK, NANP, NANS, NPL, PGM3, RENBP, SLC17A5, UAP1
Small molecules (30): 2-acetamido-2-deoxy-D-glucopyranose 1-phosphate; 2-amino-2-deoxy-D-glucopyranose; ADP; ATP; CMP-N-acetyl-beta-neuraminic acid; CTP; Chitobiose; Coenzyme A; L-glutamic acid; L-glutamine; N-acetyl-D-glucosamine; N-acetyl-D-glucosamine 6-phosphate; N-acetyl-alpha-D-mannosamine 6-phosphate; N-acetyl-beta-D-mannosamine; N-acetyl-beta-neuraminic acid; N-acetylneuraminic acid 9-phosphate; UDP; UDP-N-acetyl-alpha-D-glucosamine; UTP; acetic acid; acetyl-CoA; alpha-D-glucosamine 6-phosphate; ammonia; beta-D-fructofuranose; chitin; diphosphate(4-); keto-D-fructose 6-phosphate; phosphate(3-); phosphoenolpyruvic acid; pyruvic acid